Pathway figure: Metabolic Pathway of Natural Antioxidants, Antioxidant Enzymes and ROS Providence
Paper: Metabolic Pathway of Natural Antioxidants, Antioxidant Enzymes and ROS Providence. Bernhard Huchzermeyer, et al. Antioxidants (Basel). 2022 Apr;11(4):761. PMC9025363, F4

Caption: Outline of the pathway of ascorbate biosynthesis in plants. Ascorbate is a major antioxidant found in all plant tissues. The pathway of biosynthesis may vary due to the availability of precursors.
